Type: small molecule
Organism: Homo sapiens

Curated causal relations that act on it:
- CHKB (Choline/ethanolamine kinase) down-regulates the quantity of [this small molecule] by chemical modification.
  Evidence (PMID 29928787): In this study, we investigated the roles of ethanolamine kinases (Etnk-1 and 2) and choline kinases (Chk-α and β) in contributing to increased PE in human breast and pancreatic cancer cells.
- ETNK1 (Ethanolamine kinase 1) down-regulates the quantity of [this small molecule] by chemical modification.
  Evidence (PMID 36583229): ETNK1 encodes ethanolamine kinase 1, which is involved in the de novo biosynthesis of phosphatidylethanolamine and is responsible for the phosphorylation of ethanolamine to phosphoethanolamine
- ETNK2 (Ethanolamine kinase 2) down-regulates the quantity of [this small molecule] by chemical modification.
  Evidence (PMID 36866238): Ethanolamine kinase 2 (ETNK2) is a protein-coding gene. Spondylometaphyseal dysplasia with cone-rod dystrophy is one of the diseases linked to the ETNKT2 gene. Glycerophospholipid biosynthesis and nuclear receptor meta-pathways are two of the ETNK2-related pathways.

Regulated entity: ethanolaminium(1+)
Identifier: CHEBI:57603